A logical model


Species
- Spitz: symbol Spi; levels 0-1; fixed. The primary DER activating ligand is SPI (Spitz). SPI is responsible for DER activation in most tissues.  SPI is produced as an inactive membrane precursor and is ubiquitously expressed. The active secreted form of Spitz is produced by tightly regulated cleavage of the membrane-bound precursor.Even when expressed at high levels, the precursor form is inactive. The spatial and temporal pattern of DER activation thus depends on the regulated processing of SPI. SPI precursor is normally retained in the endoplasmic reticulum, before trafficking from the endoplasmic reticulum to the Golgi compartme
- Epidermal growth factor receptor: symbol Egfr; levels 0-1. DER (Drosophila Epidermal growth factor Receptor homolog), has been shown to fulfill multiple roles during  development. In the embryo, it plays a role in the establishment of ventral ectodermal fates and differentiation of the midline glial cells (Raz and Shilo, 1991, 1992), Malpighian tubule development (Baumann and Skaer, 1993), germ-band retraction, and head development (Schejter and Shilo, 1989; Clifford and Schiipbach 1990).  During imaginal disc development, DER was shown to be essential for the proliferation of disc cells (Clifford and  Schfpbach, 1990), vein and bristle formation in t
- Rolled or MAPK, dpERK: symbol Rl; levels 0-1. Rolled (RL) is essential to the proper functioning of the RAS signalling pathway. After phosphorylation by  DSOR1 and translocation in the nucleus, RL phosphorylates PNT, enabling it to activate pathway target genes.   Cells with a loss of function in rolled, as expected, produce the same cell-death phenotype as seen in an EGF loss of function [43]
- anterior open, yan: symbol Aop; levels 0-1
- Pointed: symbol Pnt; levels 0-1
- ind: levels 0-1
- vnd: levels 0-1. ﻿We find that in vnd embryos, intermediate column markers are ectopically expressed in the ventral column. Ind is detected in both ventral and intermediate column neuroectoderm (Fig. 3B; Table 1) and neuroblasts (Fig. 3E; Table 1), although because some ventral neuroblasts do not form in vnd embryos, the intermediate column neu- roblasts often shift to a more ventral position (Fig. 3E). The intermediate column marker Huckebein is also de- tected in both the ventral and intermediate columns of row 3 neuroectoderm (Fig. 3H; Table 1) and neuroblasts (13% in the ventral column; n = 311 hemisegment
- msh: levels 0-1. ﻿where the msh domain is patterned due to repression of dpp  ﻿Strong repression of ind in dorsal neuro- ectodermal cells near the epidermal source of Dpp relieves Ind-dependent repression ofmsh in adorsal-most stripe ofneuroectodermal cells. Con- sistent with these genetic findings, biochemical studies have identified SEs mediating BMP re- pression in cis-regulatory modules (CRMs) of the msh versus ind genes. Mad/Med/Shn complexes bind with higher affinity to an SE site in the ind CRM than to those in the msh CRM (37). This difference in binding affinities is relevant in vivo because replacing
- Aos: levels 0-1; fixed
- pGro: levels 0-1
- Gro: levels 0-1
- Hh exterior input: symbol Hh; levels 0-1. Hedgehog (Hh) is a segment polarity gene (Nusslein- Volhard and Wieschaus, 1980; Lee et al., 1992) encoding a 47-kD protein that undergoes an intramolecular cleavage to yield a mature, N-terminal signaling polypeptide. Binding of Hh to Patched (Ptc) initiates pathway response (Michelson et al., 2003).
- Ci: symbol Ci_act; levels 0-1. Cubitus interruptus (Ci) is the downstream transcription factor of Hh signalling (Hosono et al., 2003).  Ci exists in an activatory and an inhbitory forms.  Th node Ci here represents the activatory form. Hh signalling prmotes promotes the development of VM and FB via Ci (Azpiazu et al., 1996 ; Reichmann et al.,1998).
- Protein kinase A : symbol Pka; levels 0-1. Protein kinase A (Pka) acts at two levels in Hh pathway. First, it phosphorylates Smoothened (Smo) cytoplasmic to alleviate Smo-mediated recruitment of the cytoplasmic regulatory complex (Cos2, Fu, and Ci). Second, its phosphorylates Ci and thereby targets it for proteolytic processing into a transcriptional repressor (Aikin et al., 2008). ﻿WANG, G., WANG, B. and JIANG, J. (1999). Protein kinase A antagonizes Hedgehog signaling by regulating both the activator and repressor forms of Cubitus interruptus. Genes Dev. 13: 2828-2837.
- Patched: symbol Ptc; levels 0-1. In the embryo, the distribution of Hh is regulated by the receptor Patched (Ptc).  In the absence of Hh binding, Ptc suppresses the function of Smoothened (Smo) (Taipale et al., 2002).  ﻿Although Ptc represses gsb expression in row 4 cells, this regulatory interaction is absent in row 5 cells and both genes are expressed.  ﻿Although Ptc represses gsbexpression in row 4 cells, this regulatory interaction is absent in row 5 cells and both genes are expressed (Fig. 4). The ability of cells in row 5 to express gsb, in spite of the presence of Ptc, enables these cells to assume row 5 rather than ro
- Smoothened: symbol Smo; levels 0-1. Smoothened (Smo) is a Hedgehog (Hh) signalling molecule that binds Ptc.  n the absence of Hh, Smo activity is inhibited.  Upon inactivation of Ptc by Hh binding, Smo recruits a large cytoplasmic complex required for Ci_act formation (Taipale et al., 2002 ; Ayers et al., 2010).  Smo belongs to the serpentine class of transmembrane pro- teins(38,39) (as does DFz2, a Wg receptor(34)) and is an important component of the Hh- and Wg-signaling pathways in the epidermis. During the patterning of the ectoderm, Ptc forms a complex with Smo on the plasma membrane, which prevents Smo from activating Wg.
- External Wg: symbol Wg; levels 0-1. The canonical Wnt signaling pathway is initiated by the binding of a Wnt ligand to a frizzled family receptor on the cell surface. Activation of the pathway leads to the inhibition of cytoplasmic β-catenin (arm) degradation and its subsequent accumulation in the nucleus, where it regulates the transcription of target genes. (Adapted from FBrf0218499 and FBrf0223299).  One important function of wg is to ensure stable expression of the homeotic selector gene engrailed (en) in the posterior of each segment (Bejsovec and Martinez-Arias, 1991; Hemskerk et al., 1991). In addition, wg expression is n
- Frizzled: symbol Fz; levels 0-1
- En: levels 0-1
- Gsb: levels 0-1
- Hkb_1: levels 0-1. Hkb, a TF, is required for a variety of differentiated neuronal properties, including axon guidance and neurotransmitter synthesis. Both Wg and Hh activate hkb expression in the neuroectoderm and NBs, and multiple repressors act to restrict its expression. En is expressed in neuroectodermal rows 6/7 and partially represses hkb expression in those rows; Gsb is expressed in NB rows 5 and 6, and represses hkb expression in specific NBs (e.g., NB 5-3; McDonald and Doe 1997). In principle, the combined action of D–V and A–P patterning genes not only directs the formation of a NB by activating prone
- Arm: levels 0-1. As an immediate early response to Wg binding, receiving cells increase their levels of cytoplasmic Armadillo (Arm) protein, the fly homologue of vertebrate β-catenin (Riggleman et al., 1990; Peifer et al, 1994; Willert and Nusse, 1998). The accumulation of cytoplasmic Arm correlates with a change in its phosphorylation state and appears to be based upon a modulation in Arm protein stability rather than an increase in its synthesis (van Leuven et al., 1994; Pai et al., 1997)  Arm functions in Wg signaling by binding the transcription factor dTCF/pangolin and acting as a transcriptional coactiva
- Wg_ex: levels 0-1
- Neural_identity: levels 0-1. ﻿the interaction between ptc, gsb, wg, and en/inv genes appears to occur only during neuroblast identity specification and not during neuroblast formation.  ﻿This is indicated by studies showing that, although the loss of NB4-2 identity in ptc mutants (in 70% of the hemisegments) is rescued by a simultaneous elimination of gsb, the failure in the formation of NB4-2 (in the remaining 30% of the hemisegments) is not.(20
- Hh: symbol Hh_ex; levels 0-1; fixed
- Dsh: levels 0-1
- Ci: symbol Ci_rep; levels 0-1. Cubitus interruptus (Ci) is the downstream transcription factor of Hh signalling (Hosono et al., 2003).  Ci exists in an activatory and an inhbitory forms.  Th node Ci here represents the activatory form. Hh signalling prmotes promotes the development of VM and FB via Ci (Azpiazu et al., 1996 ; Reichmann et al.,1998).

Logical rules
- Epidermal growth factor receptor: level 1 if Spi and not Aos; otherwise 0
   inputs: Aos (inhibits), Spitz (activates)
   PMID 2515109, PMID 1820687, PMID 1576953, PMID 18369317
- Rolled or MAPK, dpERK: level 1 if Egfr; otherwise 0
   inputs: Epidermal growth factor receptor (activates)
   PMID 16600911
- anterior open, yan: level 1 if not Rl; otherwise 0
   inputs: Rolled or MAPK, dpERK (inhibits)
- Pointed: level 1 if Rl; otherwise 0
   inputs: Rolled or MAPK, dpERK (activates)
- ind: level 1 if not vnd and not Gro and En; otherwise 0
   inputs: Gro (inhibits), En (activates), vnd (inhibits)
- vnd: level 1 if Pnt and not ind; otherwise 0
   inputs: ind (inhibits), Pointed (activates)
- msh: level 1 if not vnd and not ind and Wg_ex; otherwise 0
   inputs: Wg_ex (activates), ind (inhibits), vnd (inhibits)
- pGro: level 1 if Rl or pGro; otherwise 0
   inputs: Rolled or MAPK, dpERK (activates), pGro (activates)
- Gro: level 1 if not pGro; otherwise 0
   inputs: pGro (inhibits)
- Hh exterior input: level 1 if En and not Ci_rep; otherwise 0
   inputs: Ci (Ci_rep) (inhibits), En (activates)
   PMID 6776413, PMID 1394430, PMID 12881613
- Ci (Ci_act): level 1 if not Pka; otherwise 0
   inputs: Protein kinase A  (inhibits)
   PMID 8985186, PMID 9435291
- Protein kinase A : level 1 if not Smo; otherwise 0
   inputs: Smoothened (inhibits)
   PMID 18379584
- Patched: level 1 if Ci_act and Smo and not (Hh_ex and En); level 1 if active inputs are exactly {}; otherwise 0
   inputs: Smoothened (activates), Hh (inhibits), Ci (Ci_act) (activates), En (inhibits)
   PMID 12192414
- Smoothened: level 1 if not Ptc; otherwise 0
   inputs: Patched (inhibits)
   PMID 12192414, PMID 20207148
- External Wg: level 1 if Gsb or Smo or Ci_act; otherwise 0
   inputs: Gsb (activates), Smoothened (activates), Ci (Ci_act) (activates)
   PMID 8985186, PMID 10355030
- Frizzled: level 1 if Wg_ex; otherwise 0
   inputs: Wg_ex (activates)
   PMID 7781903, PMID 8582292
- En: level 1 if Arm or En or Ci_act; otherwise 0
   inputs: Arm (activates), Ci (Ci_act) (activates), En (activates)
- Gsb: level 1 if Wg_ex and not Ptc; otherwise 0
   inputs: Wg_ex (activates), Patched (inhibits)
- Hkb_1: level 1 if not En; otherwise 0
   inputs: En (inhibits)
- Arm: level 1 if Dsh; otherwise 0
   inputs: Dsh (activates)
- Wg_ex: level 1 if Wg; otherwise 0
   inputs: External Wg (activates)
- Neural_identity: level 1 if Gsb or msh or ind or vnd or Hkb_1; otherwise 0
   inputs: ind (activates), Gsb (activates), Hkb_1 (activates), msh (activates), vnd (activates)
- Dsh: level 1 if Fz; otherwise 0
   inputs: Frizzled (activates)
- Ci (Ci_rep): level 1 if Pka and not Dsh; level 1 if active inputs are exactly {}; otherwise 0
   inputs: Dsh (inhibits), Protein kinase A  (activates)
   PMID 8985186, PMID 9435291

This is Egfr-Hh-Wg-toy (GINsim logical model, repository ozlembahar/devo-logic).

Publication: PMID 7559490, PMID 9182757, PMID 9809073, PMID 8033205, PMID 8047146

Four activating ligands, Spitz, Keren, Gurken and Vein have been identified for drosophila EGF 
receptors, called DER. Spitz (SPI) is the major ligand and is involved in most situations where the pathway is activated. Keren plays a minor, redundant role, while Gurken is used exclusively during oogenesis. 
These ligands are produced as inactive transmembrane precursors, which are retained in the 
endoplasmic reticulum and needed to processed by the chaperone protein Star. Processed ligands are directed into another compartment where they encounter Rhomboid (RHO) serine proteases, which cleave the ligand precursors within the transmembrane domain to release the active, secreted ligand form. RHO also cleaves and inactivates Star, attenuating the level of cleaved ligand that is produced. The fourth ligand, Vein, is produced as a secreted molecule, which is a weaker activating ligand used either to enhance signalling by other ligands or in specific situations such as muscle patterning. Binding of ligands to DER leads to dimerization and triggering of the canonical DRK/SOS/RAS/RAF/DSOR1/Rolled pathway. DRK(SH2-domain-containing protein) recruits SOS (Son of sevenless, a guanine nucleotide exchange factor) to catalyze the exchange of RAS bound GDP for GTP exchange, thereby activating RAS. RAS then promotes the activation of RAF, leading to DSOR1 activation, and eventually to Rolled (RL) activation. RL inactivates transcriptional co-repressors, such as Aop, and activates transcription factors, such as Pointed (PNT) (O'Neill et al., 1994; Brunner et al., 1994). The transcriptional activator PNT is a the major effector of the pathway. The protein Anterior open (AOP) is a constitutive repressor, which competes for PNT binding sites and can be removed from the nucleus and degraded upon phosphorylation by MAP kinases. 
AOS (Argos), STY (Sprouty) and KEK (Kekkon) are inducible repressive elements involved in 
negative feedbacks. AOS is a secreted molecule, which sequesters the ligand SPI (Spitz). STY acts downstream of DER, but upstream of RAS and RAF, by recruiting GAP1 and blocking the ability of DRK to bind to its positive effector. KEK is a transmembrane protein forming a non-functional heterodimer with the receptor. 
Constitutively expressed, CBL (E3 ligase) modulates DER signalling by recognizing activated, 
internalized receptor molecules and inducing their ubiquitination and degradation. CBL may also enhance the endocytosis of DER, following ligand binding. Modulation of DER signalling by CBL has been reported only in the follicle cells, which receive the Gurken signal from the oocyte (Levkowitz et al., 1999; Yokouchi et al., 1999; Waterman et al., 2000; Pai et al., 2000). 
Our logical model represents a cell receiving different combinations of ligands binding (SPI or Vein or both) and express/receive different levels of inhibitory inputs (Aos, Sty, Cbl, Kek). The 
signalling pathway is characterized by no signalling, medium or high signalling process designed by multi-valued nodes. 
We consider five main wild-type cellular situations: 
i. Cells secreting ligands but lacking Der activation (inhibition of Der), leading to no 
signalling. 
ii. Cells receiving medium signal with SPI expressed at level 1 and/or Vein expressed also at 
level 1, leading to medium signalling. 
iii. Cells receiving SPI at level of expression 1 (and/or Vein expressed at level 1) and in 
presence of an inhibitor (e.g. STY, AOS, or KEK), leading to no signalling. 
iv. Cells receiving SPI at level of expression 2 in the absence of inhibitors, leading to high 
signalling. 
v. Cells receiving SPI at level of expression 2 (and/or Vein expressed at level 1) in presence of 
an inhibitor (e.g. STY, AOS, or KEK,...), leading only to medium signalling.